TMEM154 (Homo sapiens): relations recorded in Comparative Toxicogenomics Database
Pathway Commons computed the links between genes from records about chemicals. Many just mean that two genes share a chemical or a treatment in the cited papers.

TMEM154 has its expression controlled by NOG [PMID 27188386]; TGFB1 [PMID 30165855].
TMEM154 is affected by (-)-epigallocatechin 3-gallate [PMID 22079256]; 17beta-estradiol [PMID 20106945, 30165855]; 2,3,7,8-tetrachlorodibenzodioxine [PMID 20106945, 32109520]; 2-palmitoylglycerol [PMID 37199045]; 3,4-dichloroaniline [PMID 24172598]; Arsenic Trioxide [PMID 26705709]; FREE Fe [PMID 20368581]; Iron [PMID 20368581]; N(alpha)-methyl-L-tryptophan [PMID 31054353]; S-(1,2-dichlorovinyl)-L-cysteine [PMID 35811015]; all-trans-retinoic acid [PMID 33167477]; benzo[a]pyrene [PMID 22316170, 27901495]; bis(2-ethylhexyl) phthalate [PMID 31163220]; chloropicrin [PMID 26352163]; cisplatin [PMID 27594783]; cyclosporin A [PMID 20106945]; diallyl trisulfide [PMID 34995734]; dioxygen [PMID 26516004]; diuron [PMID 24172598]; dorsomorphin [PMID 27188386]; doxorubicin [PMID 29803840]; leflunomide [PMID 28988120]; lipopolysaccharide [PMID 35811015]; mercury dibromide [PMID 26272509, 27188386]; mono(2-ethylhexyl) phthalate [PMID 36695872].
TMEM154 is affected by nickel atom [PMID 23195993]; panobinostat [PMID 26272509, 27188386]; perfluorononanoic acid [PMID 32588087]; perfluorooctanoic acid [PMID 36326898]; phenylmercury acetate [PMID 26272509, 27188386]; potassium chromate [PMID 22079256]; sodium arsenite [PMID 34032870]; titanium dioxide [PMID 34973136]; trichostatin A [PMID 24935251, 26272509, 27188386]; valproic acid [PMID 23179753, 24383497, 24935251, 26272509, 27188386, 28001369]; zoledronic acid [PMID 24714768].